MUC1: innate immunity interactions
Curated in InnateDB. Organism: Homo sapiens.

- MUC1 physically associates with CTNNB1 (physical association). anti bait coimmunoprecipitation, epithelial cell, bronchial epithelial cell line, PMID 16546130